Organism: Homo sapiens
Source: CORUM
Cell line: HeLa cells
Purification: anti bait coimmunoprecipitation
Reference: PMID 7903056

Subunits (5):
- PCNA (proliferating cell nuclear antigen): Proliferating cell nuclear antigen
- CDKN1A (cyclin dependent kinase inhibitor 1A): Cyclin-dependent kinase inhibitor 1
- CDK5 (cyclin dependent kinase 5): Cyclin-dependent kinase 5
- CCND3 (cyclin D3): G1/S-specific cyclin-D3
- CCND1 (cyclin D1): G1/S-specific cyclin-D1

Complex: Cell cycle kinase complex CDK5
Functions: mitotic cell cycle; protein phosphorylation
